# CBK1 regulon (part 2 of 2)

Organism: Candida albicans SC5314
Source: YEASTRACT+
Targets: 3859 genes: 0 with DNA binding evidence, 3859 with expression evidence, 0 with both
Sign: positive means that the factor raises the gene's expression

TOM22, TOM40, TOM6, TOR1, TPD3, TPK2, TPO3, TPO4, TPO5, TPS3, TPT1, TRA1, TRK1, TRM1, TRM12, TRM9, TRP2, TRX1, TRY3, TUB1, UBA1, UBC15, UBC4, UBI4, UBP1,
UBP13, UCF1, UGA1, UGA6, ULP3, UME6, URA2, URA7, URE2, URK1, USO6, UTP13, UTP15, UTP18, UTP20, UTP21, UTP22, UTP4, UTP5, UTP8, UTP9, UTR2, VAN1, VAS1, VMA10,
VMA11, VMA4, VMA5, VMA7, VPS20, VPS24, VPS28, VPS33, VPS35, VPS36, VPS4, VRP1, VTC3, WAL1, WHI3, WOR1, WOR2, WOR3, YAK1, YCS4, YDJ1, YEA4, YIM1, YMX6, YNK1,
YOR1, YPT72, YRB1, YST1, YTH1, YVC1, ZCF10, ZCF16, ZCF22, ZCF35, ZCF7, ZCF9, ZFU2, ZSF1, tA(AGC)4, tF(GAA)2, tF(GAA)3, tF(GAA)4, tF(GAA)5, tG(GCC)3, tG(GCC)6, tH(GUG)1, tH(GUG)3, tI(UAU)1, tK(UUU)2,
tL(AAG)2, tL(CAA)1, tL(CAA)2, tL(CAA)3, tL(CAA)6, tL(UAA)1, tL(UAA)3, tP(AGG)1, tP(UGG)2, tP(UGG)3, tR(CCG)1, tR(UCU)2, tR(UCU)3, tR(UCU)5, tT(UGU)2, tV(AAC)2, tV(AAC)3, tV(UAC)1, tW(CCA)1, tW(CCA)2, tY(GUA)1, tY(GUA)2, C1_00050C_A

RNA-seq analysis - WT vs TF Deletion (indirect evidence; PMID 32817109). Strain SC5314. Condition: Grown in YPD until exponential phase at 30 ºC. Transcription factor gene deletion. Genes negatively regulated (1911):
AAT21, AAT22, ABC1, ABP1, ABZ1, ACF2, ACO2, ACP1, ACT1, ADE1, ADE12, ADE13, ADE17, ADE2, ADE4, ADE5,7, ADH1, ADH2, ADH3, ADH5, ADK1, ADR1, VIP1, AGT1, AGC1,
AGE3, AGM1, AGO1, AGP2, AHP1, AIP2, AKR1, ALD5, ALD6, ALG1, ALK2, ALK6, ALK8, ALP1, ALS2, ALS4, ALT1, AMS1, ANT1, AOX1, APA2, APC1, APE2, APN2, APS3,
ARC18, ARC35, ARD, ARF1, ARG2, ARG81, ARG83, ARL1, ARL3, ARO1, ARO10, ARO7, ARO9, ARP4, ARR3, ASK1, ASR1, ATC1, ATG1, ATG15, ATM1, ATO1, ATO2, ATP1, ATP19,
ATP2, AUT7, AVT4, AXL2, AYR1, AYR2, BAS1, BBC1, BEM3, BET4, BFA1, BFR1, BGL2, BIG1, BMH1, BMT3, BMT4, BMT6, BMT7, BMT9, BNI1, BNI4, BPH1, BRN1, BUB1,
BUD31, BUD6, BZZ1, C1_00020C_A, C1_00030C_A, C1_00190C_A, C1_00200C_A, C1_00210C_A, C1_00310W_A, C1_00320W_A, C1_00410C_A, C1_00420W_A, ATG18, C1_00450C_A, C1_00470C_A, C1_00520W_A, C1_00530C_A, C1_00540C_A, C1_00570C_A, C1_00580W_A, C1_00630W_A, C1_00790W_A, C1_00820W_A, C1_00830W_A, C1_00860W_A,
C1_00880W_A, GEM1, ORC6, C1_01010W_A, C1_01080W_A, C1_01130W_A, C1_01190C_A, C1_01220C_A, C1_01250W_A, C1_01290C_A, C1_01340C_A, C1_01360C_A, C1_01400C_A, C1_01460W_A, C1_01470W_A, C1_01490W_A, C1_01540W_A, C1_01580W_A, C1_01590C_A, C1_01620C_A, C1_01630W_A, C1_01680C_A, C1_01710W_A, C1_01720C_A, C1_01750W_A,
C1_01840C_A, C1_01850C_A, C1_01890C_A, C1_01900C_A, C1_01930W_A, C1_01940C_A, C1_01950C_A, C1_02020W_A, C1_02030C_A, C1_02040C_A, C1_02060W_A, C1_02100W_A, C1_02160W_A, ATG5, C1_02220C_A, C1_02270C_A, C1_02290C_A, C1_02300W_A, C1_02320C_A, C1_02370C_A, C1_02380C_A, C1_02430C_A, C1_02440C_A, C1_02450C_A, C1_02470W_A,
C1_02490C_A, C1_02500W_A, C1_02510W_A, C1_02650W_A, MNN44, PMP5, C1_02720W_A, C1_02730W_A, RSC2, C1_02760W_A, C1_02780W_A, C1_02830W_A, C1_02850W_A, C1_02890C_A, C1_02940C_A, C1_02950W_A, C1_02960C_A, C1_02970W_A, C1_03040W_A, C1_03050W_A, TCB3, C1_03120W_A, C1_03140W_A, C1_03170C_A, C1_03240W_A,
C1_03260W_A, C1_03270W_A, C1_03280W_A, ARP7, C1_03330C_A, C1_03400W_A, C1_03430W_A, C1_03440C_A, SIP3, C1_03460C_A, C1_03510C_A, C1_03540C_A, C1_03600W_A, C1_03630W_A, C1_03660W_A, C1_03690W_A, C1_03720C_A, C1_03910C_A, C1_03920C_A, NUE2, C1_03940W_A, C1_03950C_A, C1_03960C_A, IFD1, C1_04030W_A,
C1_04160C_A, C1_04200C_A, C1_04220C_A, RPN13, C1_04340C_A, C1_04360C_A, C1_04370C_A, C1_04430C_A, C1_04440W_A, C1_04460C_A, C1_04470C_A, C1_04490W_A, C1_04530C_A, C1_04560W_A, C1_04580C_A, C1_04590W_A, C1_04600C_A, C1_04620W_A, NEO1, C1_04640W_A, C1_04700C_A, C1_04720W_A, C1_04780C_A, C1_04790W_A, C1_04840C_A,
C1_04850C_A, C1_04860W_A, C1_04910C_A, C1_04930C_A, C1_04940C_A, C1_04960C_A, C1_04970W_A, C1_04980C_A, C1_04990C_A, C1_05100W_A, C1_05120W_A, C1_05180C_A, C1_05200C_A, C1_05250W_A, C1_05270C_A, C1_05280W_A, C1_05320C_A, C1_05330C_A, C1_05360C_A, C1_05370C_A, C1_05390C_A, C1_05420W_A, C1_05440C_A, C1_05450W_A, C1_05490C_A,
C1_05520W_A, C1_05540C_A, C1_05610W_A, C1_05650W_A, C1_05660C_A, C1_05670W_A, C1_05740C_A, RSC9, C1_05930C_A, C1_05990C_A, QCR10, C1_06200W_A, C1_06250W_A, C1_06270W_A, C1_06350W_A, C1_06360W_A, C1_06400C_A, C1_06420C_A, C1_06440C_A, C1_06480C_A, C1_06500W_A, C1_06530C_A, C1_06540C_A, C1_06590C_A, C1_06600W_A,
C1_06630W_A, C1_06640C_A, NAA20, C1_06660W_A, C1_06670W_A, KIN28, C1_06720C_A, C1_06750W_A, C1_06840C_A, C1_06920C_A, C1_06970C_A, C1_07010W_A, C1_07050C_A, RTT102, C1_07100C_A, C1_07210C_A, C1_07220W_A, C1_07260C_A, C1_07440W_A, C1_07450W_A, C1_07530W_A, C1_07560W_A, C1_07590C_A, C1_07630W_A, C1_07640C_A,
C1_07810C_A, C1_07820W_A, ECO1, C1_07840W_A, C1_07850C_A, C1_07860W_A, C1_07990C_A, C1_08040W_A, NUO4, SFH1, OSH2, C1_08340C_A, C1_08390C_A, C1_08470W_A, C1_08520C_A, C1_08530W_A, YPK1, C1_08630W_A, C1_08730W_A, C1_08770W_A, C1_08780W_A, C1_08820C_A, C1_08860C_A, C1_08920W_A, C1_08930C_A,
C1_08970W_A, C1_09000W_A, C1_09020W_A, C1_09070W_A, C1_09110W_A, MNN47, C1_09210C_A, C1_09220W_A, C1_09280W_A, C1_09310C_A, C1_09320C_A, C1_09330W_A, C1_09340C_A, EFR3, C1_09430W_A, C1_09440W_A, C1_09470C_A, C1_09520C_A, C1_09540W_A, C1_09570W_A, C1_09610W_A, C1_09650W_A, RFA3, C1_09710C_A, C1_09750W_A,
C1_09770W_A, C1_09780C_A, CUB1, C1_09910C_A, C1_09940W_A, C1_09950C_A, C1_09980C_A, C1_10080W_A, C1_10090C_A, C1_10110W_A, C1_10120C_A, C1_10140C_A, C1_10190W_A, C1_10230C_A, C1_10240C_A, C1_10250C_A, C1_10280C_A, C1_10310W_A, C1_10350C_A, C1_10420C_A, GPC1, C1_10470W_A, C1_10500W_A, C1_10510W_A, C1_10520W_A,
C1_10560C_A, C1_10580C_A, C1_10590W_A, TCB1, C1_10730W_A, C1_10750C_A, C1_10820C_A, C1_10890C_A, C1_10920W_A, C1_10960W_A, C1_11010C_A, C1_11020W_A, C1_11050W_A, C1_11090C_A, C1_11110C_A, C1_11120C_A, C1_11140W_A, C1_11200W_A, C1_11250W_A, C1_11280W_A, C1_11290W_A, C1_11300C_A, C1_11370C_A, C1_11510C_A, C1_11530C_A,
C1_11560C_A, C1_11580W_A, C1_11610C_A, C1_11620W_A, C1_11670W_A, YSF3, C1_11690W_A, C1_11730W_A, C1_11760C_A, C1_11770C_A, C1_11790W_A, C1_11800C_A, C1_11850W_A, C1_11860W_A, C1_11890W_A, C1_11910W_A, C1_11920W_A, C1_11930W_A, C1_11940C_A, C1_11950W_A, C1_11960C_A, C1_12060C_A, C1_12070C_A, POM1, C1_12140W_A,
C1_12150C_A, C1_12170C_A, C1_12240C_A, C1_12250C_A, C1_12370W_A, C1_12400C_A, C1_12430W_A, C1_12480W_A, C1_12530C_A, C1_12540W_A, C1_12580W_A, C1_12610W_A, C1_12690C_A, C1_12700W_A, C1_12710C_A, RIB7, C1_12830C_A, C1_12840W_A, C1_12860C_A, C1_12880C_A, C1_12900W_A, C1_12920C_A, C1_12950W_A, C1_12990W_A, C1_13000W_A,
C1_13030C_A, C1_13040C_A, C1_13060C_A, C1_13130C_A, C1_13190W_A, C1_13270W_A, C1_13280C_A, C1_13330C_A, C1_13430C_A, C1_13560W_A, C1_13650C_A, C1_13690C_A, C1_13770C_A, C1_13810W_A, SMF13, ZMS1, ATG12, C1_14020W_A, C1_14030W_A, APL1, C1_14050C_A, C1_14060W_A, C1_14160W_A, C1_14170W_A, C1_14180W_A,
C1_14190C_A, C1_14200W_A, C1_14250C_A, C1_14270W_A, C1_14310W_A, C1_14320C_A, C1_14350W_A, C1_14450C_A, RPN11, C1_14500C_A, C1_14550C_A, C1_14580C_A, C2_00180C_A, C2_00510W_A, C2_01450C_A, C2_01630W_A, C2_02910W_A, C2_03290W_A, MNN42, C2_08100W_A, C2_08330W_A, C2_08390W_A, ECS1, C2_10650W_A, C3_00050C_A,
C3_00100W_A, C3_00160C_A, C3_00210C_A, C3_00230C_A, C3_00270C_A, C3_00310C_A, C3_00360W_A, C3_00400C_A, NDU1, C3_01130C_A, C3_01540W_A, C3_01680C_A, C3_01970C_A, C3_02270W_A, C3_02290W_A, C3_02340W_A, C3_02630C_A, C3_02790W_A, C3_02920W_A, C3_03190C_A, C3_03460C_A, PHB12, C3_03860W_A, C3_03980C_A, C3_04190W_A,
C3_04330C_A, C3_04420W_A, C3_04630W_A, C3_04650W_A, C3_04700W_A, C3_05090C_A, C3_05110W_A, C3_05360C_A, C3_06040W_A, C3_06490W_A, C3_06560W_A, C3_06670C_A, C3_06710W_A, C3_06860C_A, C3_06940W_A, C3_07070C_A, C3_07120W_A, C3_07350W_A, C3_07540C_A, C3_07580W_A, C3_07670W_A, C3_07760C_A, C3_07820W_A, C3_07840C_A, VMA6,
C4_00030C_A, C4_00050W_A, C4_00060W_A, C4_00070C_A, C4_00080C_A, C4_00100C_A, C4_00170W_A, C4_00190W_A, C4_00230W_A, C4_00250W_A, C4_00320C_A, C4_00330C_A, C4_00380W_A, C4_00390W_A, C4_00410W_A, C4_00420C_A, C4_00460C_A, C4_00470C_A, C4_00490W_A, C4_00500W_A, MMM1, C4_00580W_A, C4_00590C_A, C4_00610W_A, C4_00660W_A,
C4_00680W_A, C4_00700C_A, C4_00710W_A, C4_00730C_A, C4_00740W_A, C4_00770C_A, YPP1, C4_00800W_A, C4_00810C_A, C4_00840W_A, C4_00860C_A, C4_00910C_A, C4_00950C_A, C4_01020C_A, C4_01140C_A, C4_01220C_A, C4_01230C_A, C4_01310W_A, C4_01420W_A, C4_01500W_A, C4_01510W_A, C4_01560C_A, C4_01580C_A, C4_01650C_A, TAP42,
C4_01780C_A, ATG11, C4_01820C_A, C4_01830C_A, C4_01840C_A, C4_01910W_A, C4_01930C_A, C4_01950W_A, C4_01960C_A, C4_01970W_A, C4_01990W_A, C4_02040W_A, GPI14, C4_02110W_A, C4_02150C_A, C4_02160C_A, C4_02170C_A, C4_02200C_A, C4_02210W_A, C4_02260C_A, C4_02330C_A, C4_02340W_A, C4_02460W_A, PRE7, C4_02520C_A,
SLX4, CAC1, C4_02620C_A, C4_02660W_A, C4_02670W_A, C4_02700W_A, C4_02720C_A, C4_02740W_A, C4_02780W_A, C4_02860W_A, C4_02920W_A, C4_02930W_A, C4_02950C_A, C4_02960W_A, C4_03000C_A, MGM1, C4_03050C_A, C4_03080W_A, DNF3, C4_03130W_A, C4_03170W_A, C4_03190W_A, C4_03200C_A, C4_03290W_A, C4_03300C_A,
C4_03320W_A, AIF1, C4_03370C_A, C4_03400W_A, C4_03410W_A, C4_03530W_A, C4_03560W_A, C4_03580W_A, C4_03600C_A, C4_03700W_A, C4_03710C_A, C4_03720C_A, C4_03740W_A, C4_03750C_A, C4_03780C_A, C4_03810W_A, C4_03850W_A, C4_03860C_A, C4_03920W_A, C4_03950C_A, C4_03960W_A, C4_03990C_A, C4_04090C_A, C4_04110W_A, C4_04130W_A,
C4_04140W_A, C4_04160W_A, C4_04180C_A, C4_04230W_A, C4_04240C_A, C4_04250W_A, C4_04270W_A, C4_04280C_A, C4_04330C_A, C4_04350W_A, C4_04360W_A, C4_04380C_A, C4_04390W_A, C4_04440W_A, C4_04510W_A, OMA1, C4_04560C_A, C4_04600C_A, C4_04620C_A, C4_04630C_A, C4_04650W_A, C4_04660C_A, C4_04670C_A, C4_04720W_A, C4_04750W_A,
C4_04820C_A, C4_04870C_A, C4_04920W_A, C4_04950W_A, C4_04980W_A, C4_04990C_A, C4_05000W_A, C4_05010W_A, C4_05080C_A, C4_05180C_A, PIS1, C4_05220C_A, C4_05260W_A, C4_05340W_A, C4_05350W_A, C4_05380C_A, C4_05390W_A, C4_05400C_A, SEG1, C4_05620C_A, C4_05630W_A, C4_05640C_A, C4_05730W_A, C4_05790W_A, C4_05800C_A,
C4_05810W_A, C4_05820W_A, C4_05830W_A, C4_05850C_A, C4_05890W_A, C4_05970W_A, C4_05980C_A, C4_06040W_A, MZT1, C4_06090C_A, NUM11, C4_06140C_A, C4_06160W_A, C4_06170C_A, C4_06200W_A, C4_06230C_A, C4_06240W_A, C4_06370C_A, C4_06420W_A, C4_06440C_A, C4_06450W_A, TCA17, C4_06470W_A, C4_06650W_A, C4_06660W_A,
C4_06680C_A, C4_06690C_A, C4_06710W_A, C4_06730C_A, C4_06740C_A, C4_06770W_A, RVB1, C4_06810C_A, C4_06860C_A, C4_06940C_A, C4_06960W_A, MNN46, C4_07010C_A, C4_07020C_A, C4_07080C_A, C4_07130W_A, C4_07140W_A, C4_07160W_A, C4_07170C_A, C4_07200C_A, C4_07210W_A, C4_07220C_A, C4_07240W_A, C5_00100C_A, C5_00140C_A,
C5_00580W_A, C5_00760W_A, SET5, C5_01200W_A, C5_01420W_A, C5_01470C_A, C5_01560C_A, INP54, C5_01960C_A, C5_02220C_A, SRG1, C5_02690W_A, C5_02920W_A, RUT1, C5_03210C_A, C5_03490C_A, C5_03530C_A, C5_03780C_A, C5_03950W_A, C5_04050W_A, C5_04150C_A, C5_04170W_A, C5_04180W_A, C5_04260W_A, C5_04320C_A,
C5_04360C_A, C5_04380C_A, C5_04470C_A, C5_04690C_A, C5_04770W_A, C5_04870W_A, C5_04940W_A, C5_04960W_A, C5_05130C_A, C5_05210W_A, C5_05350W_A, C5_05440C_A, C5_05510C_A, C6_00080C_A, C6_00090W_A, NUO3, C6_00210W_A, C6_00240C_A, C6_00250W_A, C6_00260W_A, C6_00270W_A, C6_00310W_A, OCT1, C6_00360C_A, C6_00390W_A,
C6_00430C_A, SME1, C6_00540W_A, C6_00550W_A, C6_00630W_A, C6_00640C_A, C6_00660C_A, C6_00700C_A, C6_00710W_A, C6_00770C_A, C6_00890W_A, C6_00900C_A, AIP5, C6_00920W_A, C6_00930C_A, C6_00940C_A, AEP1, C6_01050W_A, C6_01120C_A, C6_01210W_A, C6_01370W_A, C6_01420C_A, C6_01450C_A, C6_01460C_A, C6_01480W_A,
C6_01620W_A, GBU1, C6_01850W_A, C6_01880W_A, C6_01920C_A, C6_01950C_A, C6_01960W_A, C6_01980C_A, C6_02020C_A, C6_02030C_A, SLM2, C6_02090C_A, CMI1, C6_02140W_A, C6_02150C_A, C6_02180W_A, C6_02190C_A, C6_02200C_A, C6_02250W_A, C6_02280W_A, C6_02290C_A, C6_02370C_A, C6_02410W_A, C6_02420W_A, C6_02450W_A,
C6_02460C_A, C6_02480W_A, C6_02490C_A, C6_02560W_A, VPS9, C6_02640C_A, C6_02660C_A, C6_02680W_A, C6_02720C_A, C6_02790C_A, C6_02940C_A, C6_02960W_A, C6_02970C_A, C6_02990W_A, C6_03040C_A, C6_03050C_A, C6_03150C_A, C6_03180C_A, C6_03240W_A, C6_03260W_A, C6_03290W_A, C6_03300C_A, C6_03310W_A, C6_03320W_A, C6_03330C_A,
C6_03430C_A, C6_03440W_A, C6_03460W_A, C6_03470W_A, C6_03520C_A, C6_03530C_A, C6_03540W_A, CCZ1, C6_03590C_A, C6_03620C_A, C6_03730C_A, C6_03780C_A, C6_03800C_A, PHO80, C6_03820C_A, C6_03880W_A, C6_03950C_A, C6_03960W_A, C6_03990C_A, C6_04140C_A, C6_04190C_A, C6_04240W_A, C6_04250W_A, C6_04260C_A, C6_04280W_A,
C6_04340W_A, C6_04370W_A, C6_04400W_A, C6_04410C_A, C6_04420W_A, C6_04440C_A, C6_04450W_A, C6_04480C_A, C6_04510C_A, C6_04550C_A, C6_04560W_A, C6_04650W_A, C7_00060C_A, C7_00120W_A, C7_00130W_A, C7_00150W_A, C7_00190W_A, C7_00240W_A, C7_00300W_A, C7_00430W_A, C7_00630C_A, C7_00770W_A, GDA100, C7_00880C_A, C7_01100C_A,
MDM12, C7_01230C_A, C7_01510W_A, C7_01700W_A, C7_01740C_A, C7_01910C_A, C7_01940C_A, C7_01990C_A, C7_02090C_A, C7_02220C_A, C7_02260W_A, C7_02280W_A, C7_03160W_A, C7_03240W_A, C7_03260C_A, C7_03280C_A, C7_03310W_A, C7_03370C_A, C7_03460W_A, C7_03470W_A, C7_03640C_A, C7_03680W_A, C7_03730C_A, C7_03760W_A, C7_03820C_A,
C7_03860W_A, ENV7, C7_04210C_A, C7_04280C_A, C7_04310C_A, C7_04340C_A, CAF16, CAN1, CAN2, CAR1, CAR2, CAS1, CAS5, CAT1, CAT2, CCH1, CCN1, CCP1, CCR4, CCS1, CCT6, CCT8, CDA2, CDC12, CDC13,
CDC14, CDC20, CDC3, CDC37, CDC48, CDC50, CDC6, CDC68, CDC73, CDG1, CDL1, CDR11, CDR3, CEF1, CEK1, CFL1, CFL2, CGR1, CHA1, CHC1, CHL4, CHO1, CHS3, CHS7, CHT1,
CIP1, CIRT4B, CIS2, CLA4, CLB4, CLC1, CLN3, CMD1, CMK1, CMP1, COI1, COQ4, COQ6, COX11, COX15, COX5, CPH2, CPP1, CPY1, CRC1, CRD2, CRH11, CRL1, CR_00010C_A, CR_00040C_A,
CR_00090C_A, CR_00130C_A, CR_00160C_A, NGS1, CR_00220W_A, CR_00290W_A, CR_00310C_A, CR_00880W_A, CR_01220W_A, CR_01260W_A, CR_01320C_A, CR_02430C_A, CR_02570C_A, CR_02800C_A, CR_03470W_A, CR_03520C_A, CR_03560W_A, CR_03580C_A, CR_03620C_A, CR_04760C_A, CR_04850C_A, CR_04870C_A, CR_04880W_A, CR_05010W_A, BIR1,
CR_05330W_A, CR_05370W_A, CR_05460W_A, CR_05480W_A, CR_05750W_A, CR_06010W_A, CR_06290C_A, CR_06380C_A, CR_06500C_A, CR_06570C_A, CR_06620W_A, CR_06770C_A, CR_07160C_A, CR_07170W_A, CR_07200W_A, CR_07250C_A, CR_07480W_A, CR_07690W_A, CR_07700W_A, CR_07820W_A, CR_07850W_A, CR_07870W_A, CR_08050C_A, CR_08410W_A, CR_08550W_A,
CR_08670C_A, CR_08830W_A, CR_08920W_A, SLP3, CR_09040W_A, CR_09060W_A, CR_09070C_A, CR_09100C_A, CR_09140C_A, CR_09190C_A, CR_09230C_A, CR_09330C_A, CR_09410W_A, CR_09500C_A, CR_09610C_A, GNP2, CR_10420W_A, CR_10760C_A, CSH1, CSH3, CSP2, CSP37, CSR1, CST5, CTA1,
CTA2, CTA3, CTA6, CTA8, CTA9, CTF5, CTM1, CTN1, CTN3, CTR1, CUE5, CUP1, CUP2, CWH41, CWH8, CYB2, CYS4, CYT2, CZF1, DAC1, DAG7, DAK2, DAM1, DAO1, DAO2,
DCG1, DCR1, DDI1, DDR48, DFR1, DIP5, DJP1, DNA2, DOA1, DOA4, DOG1, DOS2, DOT5, DPM1, DPM2, DPM3, DPP1, DPP2, DPP3, DTD2, DUO1, DUR1,2, DUR3, DUR7, DUT1,
EBP1, ECI1, ECM14, ECM15, ECM21, ECM25, ECM331, ECM38, ECM4, ECM7, EDC3, EHD3, ELC1, EMP70, ENA2, ENO1, ERG26, ERG8, ERP5, ERV1, ERV25, ERV29, ESS1, ETR1, EXG2,
EXM2, EXO70, EXO84, FAA2, FAA2-1, FAA2-3, FAD1, FAD3, FAT1, FAV1, FAV2, FBA1, FBP1, FCY23, FCY24, FDH1, FEN1, FET31, FET34, FGR10, FGR16, FGR17, FGR24, FGR28, FGR3,
FGR38, FGR6-1, FGR6-10, FGR6-3, FGR6-4, FMP27, FMP45, FMT1, FOX2, FOX3, FPG1, FRE30, FRE7, FRP1, FRP2, FRS2, FTR1, FUM12, FZO1, GAD1, GAL1, GAL10, GAL102, GAP2, GAP4,
GAP5, GAT1, GCF1, GCR3, GCV1, GCV2, GCV3, GCY1, GDB1, GDE1, GDI1, GDS1, GEF2, GGA2, GIN4, GIT2, GLC3, GLE2, GLG2, GLK1, GLK4, GLN1, GLO1, GLO3, GLR1,
GLT1, GLY1, GNP1, GOA1, GOR1, GPD2, GPH1, GPI7, GPI8, GPM2, GPR1, GRE3, GRP1, GRP2, GRS1, GSC1, GSG1, GSL1, GST2, GTT11, GTT12, GUP1, GUT2, GVP36, GYP1,
GYP2, GZF3, HAC1, HAL21, HAP3, HAP43, HAT2, HBR2, HCM1, HEM14, HET1, HEX1, HFL1, HFL2, HGC1, HGT12, HGT14, HGT17, HGT18, HGT19, HGT2, HGT20, HGT5, HIS4, HIS5,
HIT1, HMT1, HMX1, BIO5, HNM4, HNT1, HOL2, HOL4, HOM3, HOM6, HOS1, HOS3, HPA2, HPC2, HPD1, HRQ2, HSL1, HSM3, HSP70, HSX11, HXK1, HXT5, HYR1, ICL1, IDH1,
IDI1, IDP2, IFA21, IFD3, IFD6, IFE1, IFG3, IFI3, IFM1, IFR2, IFU5, IHD2, ILV5, ILV6, IML1, IML2, IMP1, INO1, IPK1, IPT1, IRE1, IRR1, ISA1, ISN1, IST1,
IST2, ISU1, ITR1, JAB1, KAR9, KEL1, KEM1, KEX2, KIP4, KIS2, KNS1, KOG1, KRR1, KTR4, LAB5, LAP3, LCB2, LCB4, LDG3, LEA1, LEU4, LIP4, LIP6, LIP8, LKH1,
LPG20, LRO1, LTP1, LYS14, LYS142, LYS143, LYS2, LYS21, MAC1, MAD2, MAE1, MAK32, MAL2, MAM33, MAS1, MBF1, MCA1, MCD1, MCD4, MCR1, MCU1, MDH1, MDH1-1, MDL2, MDM34,
MDR1, MED10, MED11, MED20, MEF2, MEP1, MET15, MET16, MET2, MET28, MET4, MET6, MGM101, MIA40, MIF2, MIH1, MIR1, MKC1, MLH1, MLP1, MLS1, MLT1, MMD1, MNN12, MNN23,
MNN4, MNR2, MNS1, MNT4, MOB1, MOB2, MODF, MOH1, MON2, MPH1, MRF1, MRP20, MRP8, MRPL19, MRPL3, MRPL37, MRPL6, MRPS9, MRS7, MRV8, MSH2, MSH6, MSN4, MSN5, MSO1,
MST1, MTM1, MTO1, MTS1, MUC1, MUM2, MUP1, MVB12, MVD, MYO2, MYO5, NAB3, NAG1, NAG6, NAM2, NAR1, NAT4, NCP1, NCR1, NEP1, NGG1, NHX1, NIF3, NIK1, NIT2,
NIT3, NMT1, NOT5, NPL4, NPR1, NRG1, NTG1, NUF2, NUP188, NUP82, OCA6, OFR1, OLE1, OPT6, OPY2, ORC1, ORM1, OSH3, OSM2, OYE2, OYE22, OYE23, OYE32, PAM16, PAM18,
PBP2, PBR1, PCK1, PCL1, PCL2, PCL7, PCT1, PDI1, PDK2, PDX3, PEA2, PEP1, PEP3, PEP7, PET127, PEX1, PEX11, PEX13, PEX19, PEX3, PEX4, PEX5, PEX7, PEX8, PFK26,
PFY1, PGA1, PGA13, PGA23, PGA25, PGA31, PGA32, PGA4, PGA41, PGA43, PGA49, PGA5, PGA53, PGA54, PGA57, PGA58, PGA6, PGA62, PGA63, PGA7, PGK1, PGM2, PHB1, PHM5, PHO114,
PHO4, PHO85, PHO89, PHO91, PHR1, PHR2, PHR3, PIL1, PKC1, PKH2, PKH3, PLB2, PLD1, PMM1, PMT6, PNC1, POL3, POS5, POT1, POX1, POX1-3, PPG1, PPS1, PPZ1, PRC3,
PRD1, PRI2, PRM1, PRN2, PRO3, PRP13, PSA2, PSD1, PSF2, PSP1, PST3, PTC1, PTC5, PTC6, PTC7, PTK2, PTP2, PUT1, PUT2, PUT3, PUT4, PXA1, PXA2, PYC2, QCR7,
QCR9, QDR1, QDR3, RAD16, RAD18, RAD2, RAD52, RAM1, RAM2, RAV2, RAX2, RBD1, RBK1, RBT4, RBT5, RBT7, RCT1, RGA2, RGD1, RGS2, RGT1, RHR2, RIB3, RIB4, RIB5,
RIC1, RIM1, RIM101, RIM15, RIM20, RIM8, RLI1, RLM1, RNH1, RNH35, RNR22, RNR3, ROT2, RPG1A, RPL24A, RPL29, RPL82, RPN4, RPN6, RPO41, RPP1A, RPS1, RPS16A, RPS23A, RPT1,
RPT5, RRD1, RRNL, RSM22, RTG3, RTT101, RVS162, RVS167, SAC1, SAC6, SAM4, SAP1, SAP10, SAP2, SAP3, SAP7, SAP9, SAR1, SCS7, SDH1, SDH12, SDH2, SDS24, SEC10, SEC12,
SEC13, SEC15, SEC18, SEC2, SEC20, SEC21, SEC23, SEC24, SEC27, SEC3, SEC34, SEC5, SEC61, SEC62, SEC72, SEC8, SEC9, SEF1, SEN2, SEP7, SER33, SET3, SFC1, SGA1, SHA3,
SHM2, SHY1, SIM1, SIN3, SIP5, SIT4, SKI8, SKN1, SKN2, SKO1, SLY41, SMI1, SMT3, SNF4, SNO1, SNQ2, SNZ1, SOD1, SOD2, SOD3, SOG2, SOL1, SOU1, SPA2, SPC2,
SPC3, SPC34, SPP1, SPS20, SRB8, SRO77, SRT1, SRV2, SSK1, SSK2, SSR1, SSU81, SSY5, STB5, STE23, STR2, STT4, STV1, SUB2, SUC1, SUN41, SUT1, SWD2, SWE1, SYG1,
SYS1, TAF145, TBP1, TCO89, TCP1, TEM1, TES15, TFA1, TFG1, TFS1, TGL99, TIF34, TIF35, TIM10, TIM21, TKL1, TLO10, TLO4, TOA2, TOP1, TOP2, TOS4, TPK1, TPS1, TRP1,
TRP3, TRP5, TRP99, TRS20, TRY2, TSA1, TSA1B, TTR1, TUB4, TUF1, TUP1, TUS1, TVP18, TYR1, UBA2, UBA4, UBC8, UBP6, UBR1, UFE1, UGA2, UGA32, UGA4, UGP1, UME7,
URA1, URA6, USO1, VAC7, VAC8, VCX1, VID27, VPH2, VPS11, VPS15, VPS16, VPS17, VPS23, VPS34, VPS41, VPS51, VPS53, VPS70, WBP1, WRS1, WSC1, WSC2, WSC4, XKS1, XOG1,
XUT1, XYL2, YAE1, YBN5, YBP1, YCP4, YDC1, YFH1, YHM1, YHM2, YKE2, YKT6, YML6, YOX1, YPD1, YPT1, YPT52, YPT53, YTA6, ZCF1, ZCF15, ZCF18, ZCF21, ZCF23, ZCF24,
ZCF25, ZCF26, ZCF28, ZCF3, ZCF30, ZCF32, ZCF38, ZCF39, ZDS1, C1_00010W_A, C1_03970W_A

Systematic name: C1_10380C_A
Product: serine/threonine protein kinase
